MNXR198237: UDP-glucose:cyanidin 3-O-rutinoside 5-O-beta-D-glucosyltransferase

Reaction: UDP (MNXM1102128) + cyanidin 3-O-rutinoside 5-O-beta-D-glucoside (MNXM1370820) + H(+) (MNXM1) = cyanidin 3-O-rutinoside (MNXM1363888) + UDP-alpha-D-glucose (MNXM1364019)
Mass and charge balanced.
Compounds:
- UDP (MNXM1102128; chebi:58223), C9H11N2O12P2, charge -3, SMILES O=C1C=CN([C@@H]2O[C@H](COP(=O)([O-])OP(=O)([O-])[O-])[C@@H](O)[C@H]2O)C(=O)N1
- cyanidin 3-O-rutinoside 5-O-beta-D-glucoside (MNXM1370820; chebi:57830), C33H40O20, charge 0, SMILES C[C@@H]1O[C@@H](OC[C@H]2O[C@@H](OC3=CC4=C(O[C@@H]5O[C@H](CO)[C@@H](O)[C@H](O)[C@H]5O)C=C([O-])C=C4[O+]=C3C3=CC=C(O)C(O)=C3)[C@H](O)[C@@H](O)[C@@H]2O)[C@H](O)[C@H](O)[C@H]1O
- H(+) (MNXM1; mnx:PROTON), H, charge 1, SMILES [H+]
- cyanidin 3-O-rutinoside (MNXM1363888; chebi:58546), C27H30O15, charge 0, SMILES C[C@@H]1O[C@@H](OC[C@H]2O[C@@H](OC3=C(C4=CC(O)=C(O)C=C4)[O+]=C4C=C(O)C=C([O-])C4=C3)[C@H](O)[C@@H](O)[C@@H]2O)[C@H](O)[C@H](O)[C@H]1O
- UDP-alpha-D-glucose (MNXM1364019; chebi:58885), C15H22N2O17P2, charge -2, SMILES O=C1C=CN([C@@H]2O[C@H](COP(=O)([O-])OP(=O)([O-])O[C@H]3O[C@H](CO)[C@@H](O)[C@H](O)[C@H]3O)[C@@H](O)[C@H]2O)C(=O)N1
EC numbers: 2.4.1.116 (cyanidin 3-O-rutinoside 5-O-glucosyltransferase)

The same reaction in each source database:
- KEGG R06819 (UDP-glucose:cyanidin 3-O-rutinoside 5-O-beta-D-glucosyltransferase): Cyanidin 3-O-rutinoside + UDP-glucose <=> Cyanidin 3-O-rutinoside 5-O-beta-D-glucoside + UDP
- MetaCyc 2.4.1.116-RXN: UDP-alpha-D-glucose + cyanidin-3-O-rutinoside => UDP + cyanidin-3-O-rutinoside-5-O-beta-D-glucoside + H+
- Rhea 12144: cyanidin 3-O-rutinoside + UDP-alpha-D-glucose = cyanidin 3-O-rutinoside 5-O-beta-D-glucoside + UDP + H(+)
